EC 2.6.1.70: aspartate-phenylpyruvate transaminase (BRENDA)
Reaction: L-aspartate + phenylpyruvate = oxaloacetate + L-phenylalanine
Class: Transferases > Transferring nitrogenous groups > Transaminases
Synonyms: aspartate-phenylpyruvate aminotransferase
BRENDA pathways: phenylalanine metabolism; tryptophan metabolism
MetaCyc pathways: L-phenylalanine biosynthesis I; L-phenylalanine biosynthesis III (cytosolic, plants); L-phenylalanine degradation II (anaerobic); L-phenylalanine degradation III; L-phenylalanine degradation IV (mammalian, via side chain); L-phenylalanine degradation VI (reductive Stickland reaction); L-tryptophan degradation VIII (to tryptophol); terrequinone A biosynthesis; tropane alkaloids biosynthesis
KEGG pathways: Biosynthesis of secondary metabolites; Phenylalanine metabolism; Phenylalanine, tyrosine and tryptophan biosynthesis; Tropane, piperidine and pyridine alkaloid biosynthesis

Protein:
- Pseudomonas putida [Ziehr 1985, Ziehr 1987]

Natural substrates and products:
- L-aspartate + 3-phenylpyruvate <=> oxaloacetate + L-phenylalanine (product: oxaloacetate decomposition drives the reaction towards L-phenylalanine); Pseudomonas putida [Ziehr 1985]

Substrates and products:
- D amino acids are not utilized as substrates; Pseudomonas putida [Ziehr 1985]
- addition of substituents in the aromatic ring in the para position decreases the affinity of the derivative to the enzyme apparently with increasing bulk of the group, for a given halogen, position at the aromatic ring has only marginal influence on the reaction rate; Pseudomonas putida [Ziehr 1985]
- aspartate derivatives are used only with low activity if a modification at the position of the beta carbon is made; Pseudomonas putida [Ziehr 1985]
- cysteine, glutamine, arginine, alanine, threonine, L-aspartate dibutylester, L-phenylglycine, isoleucine, valine, serine, lysine, ketobutyrate, alpha-keto-beta-n-valerate, beta-hydroxypyruvate, prephenate are inert as substrates; Pseudomonas putida [Ziehr 1985]
- modification of the carboxyl group of L-phenylalanine exhibits great influence on the enzyme substrate interaction as do substituents at C-2 or shortening the side chain; Pseudomonas putida [Ziehr 1985]
- 2-oxoglutarate + L-aspartate -> L-glutamate + oxaloaspartate (34% activity with respect to L-phenylpyruvate); Pseudomonas putida [Ziehr 1985]
- 2-oxoglutarate + L-phenylalanine <=> L-glutamate + 3-phenylpyruvate (reverse reaction, 31% activity with respect to oxalacetate); Pseudomonas putida [Ziehr 1985]
- 2-oxoisovalerate + L-aspartate -> L-norvaline + oxaloacetate (6% activity with respect to L-phenylpyruvate); Pseudomonas putida [Ziehr 1985]
- 2-oxoisovalerate + L-phenylalanine <=> L-norvaline + 3-phenylpyruvate (reverse reaction, 8% activity with respect to oxalacetate); Pseudomonas putida [Ziehr 1985]
- 3-phenylpyruvate + L-histidine -> 3-(1H-imidazol-4-yl)-2-oxopropanoate + L-phenylalanine (4% activity with respect to L-aspartate); Pseudomonas putida [Ziehr 1985]
- 3-phenylpyruvate + L-tyrosine -> p-hydroxyphenylpyruvate + L-phenylalanine (27% activity with respect to aspartate); Pseudomonas putida [Ziehr 1985]
- beta-methyl-DL-aspartate + 3-phenylpyruvate -> 3-methyl-2-oxobutanedioate + L-phenylalanine (2% activity with respect to L-aspartate); Pseudomonas putida [Ziehr 1985]
- DL-p-fluorophenylalanine + oxaloacetate <=> p-fluorophenylpyruvate + L-aspartate (reverse reaction, 51% activity with respect to L-phenylalanine); Pseudomonas putida [Ziehr 1985]
- indolepyruvate + L-aspartate -> oxaloaspartate + L-tryptophan (10% activity with respect to L-phenylpyruvate); Pseudomonas putida [Ziehr 1985]
- L-tryptophan + 3-phenylpyruvate -> 3-indole-2-oxopropanoate + L-phenylalanine (40% activity with respect to aspartate); Pseudomonas putida [Ziehr 1985]
- L-tryptophan + oxaloacetate <=> 3-indole-2-oxopropanoate + L-aspartate (reverse reaction, 77% activity with respect to L-phenylalanine); Pseudomonas putida [Ziehr 1985]
- oxaloacetate + L-histidine <=> 3-(1H-imidazol-4-yl)-2-oxopropanoate + L-aspartate (reverse reaction, 4% activity with respect to L-phenylalanine); Pseudomonas putida [Ziehr 1985]
- oxaloacetate + L-tyrosine <=> p-hydroxyphenylpyruvate + L-aspartate (reverse reaction, 38% activity with respect to L-phenylalanine); Pseudomonas putida [Ziehr 1985]
- p-hydroxyphenylpyruvate + L-aspartate -> oxaloacetate + L-tyrosine (54% activity with respect to L-phenylpyruvate); Pseudomonas putida [Ziehr 1985]
- p-hydroxyphenylpyruvate + L-phenylalanine <=> L-tyrosine + 3-phenylpyruvate (reverse reaction, 52% activity with respect to oxalacetate); Pseudomonas putida [Ziehr 1985]

Activators (+):
- pyridoxal 5'-phosphate (the addition to the reaction mixture immediately before carrying out the enzymatic assay has no influence on activity, but preincubation increases the activity about twofold); Pseudomonas putida [Ziehr 1985]
- pyridoxal 5'-phosphate (the optimum of activation is obtained with a 0.05 mM concentration); Pseudomonas putida [Ziehr 1985]

Inhibitors (-):
- CoCl2 (retains 35% activity at 10 mM); Pseudomonas putida [Ziehr 1985]
- EDTA (complete inhibition at 10 mM); Pseudomonas putida [Ziehr 1985]
- HgCl2 (irreversible and complete inhibition is observed at concentrations about 0.1 mM); Pseudomonas putida [Ziehr 1985]
- KCN (irreversible inhibitor); Pseudomonas putida [Ziehr 1985]
- MnCl2 (retains 65% activity at 10 mM); Pseudomonas putida [Ziehr 1985]
- p-chloromercuribenzoate (irreversible and complete inhibition is observed at concentrations about 0.1 mM); Pseudomonas putida [Ziehr 1985]
- phenyl 2-oxopropanoate; Pseudomonas putida [Ziehr 1985, Ziehr 1987]
- phenylhydrazine (irreversible inhibitor; retains 56% activity at 0.01 mM, retains 18% activity at 0.1 mM); Pseudomonas putida [Ziehr 1985]
- pyridoxal 5'-phosphate (at concentrations higher than 0.05 mM inhibitory effects are observed); Pseudomonas putida [Ziehr 1985]
- Semicarbazide (irreversible inhibitor; retains 59% activity at 0.01 mM, retains 24% activity at 0.1 mM); Pseudomonas putida [Ziehr 1985]

Subunits:
- dimer (2 * 36000, SDS-PAGE); Pseudomonas putida [Ziehr 1985]

Molecular weight:
- 36000 Da (2 * 36000, SDS-PAGE); Pseudomonas putida [Ziehr 1985]
- 72000 Da (gel filtration); Pseudomonas putida [Ziehr 1985]

Temperature optimum:
- 30 °C (assay at); Pseudomonas putida [Ziehr 1985]
- 55 °C (maximum reaction velocity is observed); Pseudomonas putida [Ziehr 1985]

Temperature range:
- 30-55 °C; Pseudomonas putida [Ziehr 1985]

Storage:
- -18°C, 50% glycerol without loss of activity for over two years; Pseudomonas putida [Ziehr 1985]

Purification:
- centrifugation, DEAE-Sephacel and Sephacryl S-200; Pseudomonas putida [Ziehr 1987]
- centrifugation, streptomycin sulfate precipitation, several chromatographic steps and disc-gel electrophoresis; Pseudomonas putida [Ziehr 1985]

Application:
- synthesis (L-phenylalanine production as a building block of aspartame); Pseudomonas putida [Ziehr 1985]

References:
[Ziehr 1985] Ziehr, H.; Kula, M.R. Isolation and characterization of a highly inducible L-aspartate-phenylpyruvate transaminase from Pseudomonas putida (1985), J. Biotechnol., 3, 19-31.
[Ziehr 1987] Ziehr, H.; Kula, M.R. Continuous production of L-phenylalanine by transamination (1987), Biotechnol. Bioeng., XXIX, 482-487.